VSIG4 (V-set and immunoglobulin domain containing 4)
Signalling relations curated in SPIKE. Organism: Homo sapiens.

Interacts with: C3 (Y2H) [PMID 17145710]